EC 2.5.1.43: nicotianamine synthase (BRENDA) (part 1 of 3)
Reaction: 3 S-adenosyl-L-methionine = 3 S-methyl-5'-thioadenosine + nicotianamine
Class: Transferases > Transferring alkyl or aryl groups, other than methyl groups > Transferring alkyl or aryl groups, other than methyl groups (only sub-subclass identified to date)
Synonyms: AtNAS, AtNAS1, AtNAS2, AtNAS3, AtNAS4, chloronerva, HvNAS1, HvNAS2, HvNAS3, HvNAS4, HvNAS6, HvNAS7, HvNAS8, HvNAS9, LeNAS, LjNAS1, LjNAS2, MtNAS, NA synthase, NAS, NAS1, NAS2, NAS3, NAS4, NASHOR1, NASHOR2, nicotianamine synthase, nicotianamine synthase 2, OsNAS1, OsNAS2, OsNAS3, S-adenosyl-L-methionine:S-adenosyl-L-methionine:S-adenosyl-methionine 3-amino-3-carboxypropyltransferase, synthase, nicotianamine, ZmNAS1, ZmNAS3
BRENDA pathways: methionine metabolism
KEGG pathways: Biosynthesis of secondary metabolites; Cysteine and methionine metabolism
MetaCyc pathways: 2'-deoxymugineic acid phytosiderophore biosynthesis; L-nicotianamine biosynthesis

Protein:
- Hordeum vulgare, Oryza sativa, Zea mays, Nicotiana debneyi, Nicotiana megalosiphon, Nicotiana plumbaginifolia, Nicotiana rustica, Nicotiana tabacum, Arabidopsis thaliana, Neurospora crassa, Neurospora crassa CBS 195.57, Methanothermobacter thermautotrophicus, Methanothermobacter thermautotrophicus MTH675, Populus tremuloides, Medicago truncatula [Higuchi 1996, Higuchi 1994, Higuchi 1995, Higuchi 1999, Higuchi 2001a, Mizuno 2003, Higuchi 2001b, Suzuki 2001, Schmiedeberg 2003, Kim 2005, Inoue 2003, Trampczynska 2006, Douchkov 2005, Dreyfus 2008, Zhang 2008, Usuda 2009, Klatte 2009, Dreyfus 2009, Lee 2009, Ito 2009, Dreyfus 2011, Czajka 2018, Escudero 2019, Lee 2017]
- cv Alice; Oryza sativa [Higuchi 2001a]
- expression level is low; Oryza sativa [Usuda 2009]
- gene OsNAS2; Oryza sativa [Lee 2012, Lee 2011]
- var. Kenong 9204; Triticum aestivum [Zhao 2019]
- A0A172Q4F0, A0A172Q4F5, A0A172Q4F7, A0A172Q4G0, LOC123094885 (A0A172Q4G1), A0A172Q4G2, A0A172Q4G4, A0A172Q4G6, A0A172Q4G7, A0A172Q4G8, A0A172Q4G9, A0A172Q4H0, A0A172Q4H2, A0A172Q4H3, W5B5U2, W5BMA4, LOC123099216 (W5EHE0), W5EKQ9, W5GUB7; Triticum aestivum [Bonneau 2016]
- A0A1D6GLB9, A0A1D6IP14, A0A1D6K0A7, LOC103634563 (A0A1D6K0A8), B4FAC0, LOC110386945 (K7VIY6), K7WE51, LOC103643789 (Q8LT22), ZmNAS1 (Q8S9C5) (A0A1D6GLB9: gene ZmNAS4; A0A1D6IP14: gene ZmNAS5; A0A1D6K0A7: gene ZmNAS2;2; LOC103634563 (A0A1D6K0A8): gene ZmNAS2;1 or ZmNAS2; B4FAC0: gene ZmNAS6;1; LOC110386945 (K7VIY6): gene ZmNAS6;2; K7WE51: gene ZmNAS1;2; LOC103643789 (Q8LT22): gene ZmNAS3; ZmNAS1 (Q8S9C5): gene ZmNAS1;1 or ZmNAS1); Zea mays [Nozoye 2014b]
- A0A1D6GLB9, A0A1D6IP14, A0A1D6K0A7, LOC103634563 (A0A1D6K0A8), B4FAC0, LOC542480 (K7VEJ7), LOC110386945 (K7VIY6), K7WE51, LOC103643789 (Q8LT22), ZmNAS1 (Q8S9C5) (A0A1D6GLB9: gene ZmNAS5; A0A1D6IP14: gene ZmNAS6; A0A1D6K0A7: gene ZmNAS4; LOC103634563 (A0A1D6K0A8): gene ZmNAS2; B4FAC0: gene ZmNAS7; LOC542480 (K7VEJ7): gene ZmNAS10; LOC110386945 (K7VIY6): gene ZmNAS8; K7WE51: gene ZmNAS9; LOC103643789 (Q8LT22): gene ZmNAS3; ZmNAS1 (Q8S9C5): gene ZmNAS1); Zea mays, Zea mays B73 [Zhou 2013]
- A0A2Z4HQI8, A0A2Z4HQI9, A0A2Z4HQJ0, A0A2Z4HQJ4, A0A2Z4HQJ8, A0A2Z4HQJ9, A0A2Z4HQK0, A0A2Z4HQK1; Triticum monococcum subsp. monococcum [Du 2018]
- A3DUI9 (var. xiaojinensis, gene MxNAS2); Malus baccata [Yang 2015]
- CHLN (Q9XGI7); Solanum lycopersicum [Hakoyama 2009]
- LjNAS1 (B9A9Z1), LjNAS2 (B9A9Z2); Lotus japonicus [Hakoyama 2009]
- LOC103643789 (Q8LT22), ZmNAS1 (Q8S9C5); Zea mays [Hakoyama 2009]
- MTR_2g034240 (A2Q2X7); Medicago truncatula [Hakoyama 2009]
- NAS1 (A2XFU4), NAS2 (A2XFU5), NAS3 (A2YQ58); Oryza sativa Indica Group [Hakoyama 2009]
- NAS1 (Q9FF79); Arabidopsis thaliana [Wirth 2009]
- NAS1 (Q9ZQV9); Hordeum vulgare [Nozoye 2017]
- NAS2 (Q10MI9); Oryza sativa Japonica Group [Singh 2017]
- NAS2 (Q10MI9) (gene OsNAS2); Oryza sativa [Nozoye 2014a]
- NAS2 (Q10MI9) (subsp. indica, gene NAS2); Oryza sativa [Nozoye 2014b]
- NAS3 (O80483), Q6L5P3, NAS1 (Q9FF79), NAS2 (Q9FKT9); Arabidopsis thaliana [Hakoyama 2009]
- NAS3 (Q0D3F2); Oryza sativa [Aung 2019]
- NAS8 (Q9XFB6), NAS9 (Q9XFB7) (NAS8 (Q9XFB6): NASHOR1; NAS9 (Q9XFB7): NASHOR2); Hordeum vulgare [Perovic 2007]
- NAS8 (Q9XFB6), NAS9 (Q9XFB7), NAS6 (Q9ZQV3), NAS4 (Q9ZQV6), NAS2 (Q9ZQV7), NAS3 (Q9ZQV8), NAS1 (Q9ZQV9); Hordeum vulgare [Hakoyama 2009]
- Q6L5P3 (gene AtNAS4); Arabidopsis thaliana, Arabidopsis thaliana Col-0 [Koen 2013]

Reaction and mechanism:
- 3 S-adenosyl-L-methionine = 3 S-methyl-5'-thioadenosine + nicotianamine (reaction mechanism of the archaeal enzyme, overview. The polymerization mechanism occurs at a single active site with stepwise translocation of the reaction intermediate N-(3-amino-3-carboxypropyl)glutamic acid); Methanothermobacter thermautotrophicus [Dreyfus 2011]

Natural substrates and products:
- 2 S-adenosyl-L-methionine + glutamate -> 2 S-methyl-5'-thioadenosine + thermoNicotianamine + 2 H+ (product: the archaeal product analogue thermoNicotianamine differs from nicotianamine in the carboxy azetidine moiety of nicotianamine that is replaced by a glutamate moiety in thermoNicotianamine, overview); Methanothermobacter thermautotrophicus [Dreyfus 2011]
- 3 S-adenosyl-L-methionine -> 3 S-methyl-5'-thioadenosine + nicotianamine; Zea mays, Zea mays B73, Oryza sativa, Arabidopsis thaliana, Arabidopsis thaliana Col-0, Malus baccata, Medicago truncatula, Triticum monococcum subsp. monococcum, Hordeum vulgare [Zhou 2013, Nozoye 2014a, Koen 2013, Nozoye 2014b, Yang 2015, Escudero 2019, Du 2018, Lee 2017, Nozoye 2017]
- 3 S-adenosyl-L-methionine -> 3 S-methyl-5'-thioadenosine + nicotianamine (rice synthesizes nicotianamine with OsNAS3 under Fe excess in roots and shoots. Nicotianamine and deoxymugineic acid synthesized by OsNAS3 under excess Fe conditions contribute to Fe detoxification in rice); Oryza sativa [Aung 2019]
- S-adenosyl-L-methionine -> 5'-S-methyl-5'-thioadenosine + nicotianamine; Methanothermobacter thermautotrophicus [Dreyfus 2009]
- S-adenosyl-L-methionine -> 5'-S-methyl-5'-thioadenosine + nicotianamine (nicotinamine synthase and nicotinamine play an important role in long-distance transport of Fe in rice plants, in addition to their roles in phytosiderophore secretion from roots); Oryza sativa [Inoue 2003]
- S-adenosyl-L-methionine -> 5'-S-methyl-5'-thioadenosine + nicotianamine (the product nictotinamine plays a critical role in metal detoxification); Hordeum vulgare [Kim 2005]
- S-adenosyl-L-methionine -> ? (enzyme activity is induced at the 3rd day after withholding Fe supply and declines within one day following the supply of Fe3+-epihydroxymugineic acid); Hordeum vulgare [Higuchi 1996]
- S-adenosyl-L-methionine -> ? (enzyme activity is not induced by Fe-deficiency); Nicotiana rustica, Nicotiana tabacum, Nicotiana plumbaginifolia, Nicotiana megalosiphon, Nicotiana debneyi [Higuchi 1995]
- S-adenosyl-L-methionine -> ? (enzyme in the biosynthetic pathway of mugineic acids); Hordeum vulgare [Higuchi 1996]
- S-adenosyl-L-methionine -> ? (in agreement with the increased secretion of phytosiderophores with Fe deficiency, ZmNAS1 and ZmNAS2 are positively expressed only in Fe-deficient roots. In contrast ZmNAS3 is expressed under Fe-sufficient conditions, and is negatively regulated by Fe deficiency); Zea mays [Mizuno 2003]
- S-adenosyl-L-methionine -> ? (key enzyme in the biosynthetic pathway for the mugineic acid family of phytosiderophores); Hordeum vulgare [Higuchi 1999]
- S-adenosyl-L-methionine -> ? (strongly induced by Fe-deficiency treatment); Hordeum vulgare [Higuchi 1994]
- S-adenosyl-L-methionine -> ? (synthesis of nicotianamide, the key precursor of the mugineic acid family phytosiderophores); Hordeum vulgare [Higuchi 1994]

Substrates and products:
- the enzyme condenses three aminopropyl moieties of S-adenosylmethionine and the autocyclization of one moiety leads to the formation of an azetidine ring; Methanothermobacter thermautotrophicus [Dreyfus 2011]
- 2 S-adenosyl-L-methionine + glutamate -> 2 S-methyl-5'-thioadenosine + thermoNicotianamine + 2 H+ (substrate binding structures, overview; product: the archaeal product analogue thermoNicotianamine differs from nicotianamine in the carboxy azetidine moiety of nicotianamine that is replaced by a glutamate moiety in thermoNicotianamine, overview); Methanothermobacter thermautotrophicus [Dreyfus 2011]
- 3 S-adenosyl-L-methionine -> 3 S-methyl-5'-thioadenosine + nicotianamine; Oryza sativa [Aung 2019]
- 3 S-adenosyl-L-methionine -> 3 S-methyl-5'-thioadenosine + nicotianamine (the enzyme catalyzes trimerization of S-adenosyl-L-methionine and ring formation to synthesize nicotinamine); Zea mays, Zea mays B73 [Zhou 2013]
- 3 S-adenosyl-L-methionine -> 3 S-methyl-5'-thioadenosine + nicotianamine (the enzyme is required for symbiotic nitrogen fixation in Medicago truncatula nodules); Medicago truncatula [Escudero 2019]
- p-amidinophenyl methanesulfonyl fluoride -> ?; Lotus japonicus [Hakoyama 2009]
- S-adenosyl-L-methionine -> 5'-S-methyl-5'-thioadenosine + nicotianamine; Hordeum vulgare, Zea mays, Oryza sativa, Nicotiana rustica, Nicotiana tabacum, Nicotiana plumbaginifolia, Nicotiana megalosiphon, Nicotiana debneyi, Neurospora crassa, Neurospora crassa CBS 195.57, Arabidopsis thaliana, Oryza sativa Indica Group, Lotus japonicus, Solanum lycopersicum, Medicago truncatula [Higuchi 1996, Higuchi 1994, Higuchi 1995, Higuchi 1999, Trampczynska 2006, Douchkov 2005, Hakoyama 2009]

Cofactors:
- S-adenosyl-L-methionine; Zea mays, Oryza sativa, Arabidopsis thaliana, Malus baccata [Zhou 2013, Nozoye 2014a, Koen 2013, Nozoye 2014b, Yang 2015]

Function:
- S-adenosyl-L-methionine and glutamate substrate binding structures, overview; Methanothermobacter thermautotrophicus [Dreyfus 2011]
- activation of iron deficiency-inducible OsNAS2 results in a 3.0fold rise in Fe content in mature seeds. OsNAS2 ectopic expression also increases the iron content. Enhanced expression leads to higher tolerance of Fe deficiency and better growth under elevated pH. Mice fed with OsNAS2-D1 seeds recover more rapidly from anemia, indicating that bioavailable Fe contents are improved by this increase in OsNAS2 expression, phenotypes, overview; Oryza sativa [Lee 2012]
- higher amount of nicotianamide in OsNAS2 overexpressing plants lead to greater exudation of phytosiderophores from the roots, as well as stimulated Zn uptake, translocation and seed-loading; Oryza sativa [Lee 2011]
- homology modeling using Oryzsa sative isozymes as template; Zea mays [Zhou 2013]
- the enzyme's tyrosine motif is involved in vesicle movement, whereas the di-leucine motif is involved in vesicle localization and OsNAS2 activity, which are crucial for the proper function of OsNAS2; Oryza sativa [Nozoye 2014b]
- tyrosine motif and a di-leucine motif mutants phenotype under both Fe-sufficient and -deficient conditions, overview. Mutant m6-sGFP converts S-adenosyl methionine into nicotinamine in vitro, whereas mutant m7sGFP does not show NAS enzyme activity; Oryza sativa [Nozoye 2014a]
- evolution (AtNAS4 is the fourth member of the Arabidopsis thaliana NAS gene family); Arabidopsis thaliana [Koen 2013]
- evolution (complementary expression patterns of class I and class II ZmNAS genes in response to Fe confirms the classification of this family, ZmNAS1;1 is a class I enzyme); Zea mays [Nozoye 2014b]
- evolution (complementary expression patterns of class I and class II ZmNAS genes in response to Fe confirms the classification of this family, ZmNAS1;2 is a class I enzyme); Zea mays [Nozoye 2014b]
- evolution (complementary expression patterns of class I and class II ZmNAS genes in response to Fe confirms the classification of this family, ZmNAS2;1 is a class I enzyme); Zea mays [Nozoye 2014b]
- evolution (complementary expression patterns of class I and class II ZmNAS genes in response to Fe confirms the classification of this family, ZmNAS2;2 is a class I enzyme); Zea mays [Nozoye 2014b]
- evolution (complementary expression patterns of class I and class II ZmNAS genes in response to Fe confirms the classification of this family, ZmNAS3 is a class II enzyme); Zea mays [Nozoye 2014b]
- evolution (complementary expression patterns of class I and class II ZmNAS genes in response to Fe confirms the classification of this family, ZmNAS4 is a class II enzyme); Zea mays [Nozoye 2014b]
- evolution (complementary expression patterns of class I and class II ZmNAS genes in response to Fe confirms the classification of this family, ZmNAS5 is a class II enzyme); Zea mays [Nozoye 2014b]
- evolution (complementary expression patterns of class I and class II ZmNAS genes in response to Fe confirms the classification of this family, ZmNAS6;1 is a class I enzyme); Zea mays [Nozoye 2014b]
- evolution (complementary expression patterns of class I and class II ZmNAS genes in response to Fe confirms the classification of this family, ZmNAS6;2 is a class I enzyme); Zea mays [Nozoye 2014b]
- malfunction (OsNAS3 knockout plants are sensitive to excess Fe, exhibiting inferior growth, reduced dry weight, severer leaf bronzing, and greater Fe accumulation in their leaves than non-transformants with excess Fe); Oryza sativa [Aung 2019]
- malfunction (a mutant Salk 135507 carrying a T-DNA insertion in AtNAS4, as well as lines overexpressing AtNAS4 both in the mutant and the wild-type genetic backgrounds, are used to decipher the role of AtNAS4 in nicotinamine synthesis, iron homeostasis and the plant response to iron deficiency or cadmium supply, severe chlorotic phenotype in insertion mutant plants, young leaves displayed interveinal chlorosis, overexpression of AtNAS4 leads to enhanced nicotianamine accumulation. In the shoots, whereas the manganese concentration is unchanged, differences in zinc and copper are observed in iron sufficient-conditions but not in iron-deficient conditions); Arabidopsis thaliana [Koen 2013]
- malfunction (mutation of the N-terminal tyrosine motif or di-leucine motif of isozyme OsNAS2, involved in cellular transport, causes a disruption in vesicular movement and vesicular localization, respectively. Fe homeostasis is disturbed in the GFP-tagged OsNAS2 plants, and these plants receive Fe-deficiency signals even under Fe-sufficient conditions, this is probably due to to the overproduction of deocxymugineic acid and nicotinamine, which increases the chelating capacity of Fe and disrupts an unknown Fe-sensing mechanism. OsNAS2-sGFP plants grow more slowly than the wild-type and the mutant m6-sGFP and m7-sGFP plants); Oryza sativa [Nozoye 2014b]
- metabolism (biosynthesis of nicotianamine, nicotianamine synthase catalyses the trimerization of S-adenosylmethionine and azetidine ring formation); Hordeum vulgare, Oryza sativa [Usuda 2009]
- metabolism (biosynthesis of nicotianamine, which chelates and transports micronutrient metal ions in plants); Arabidopsis thaliana [Klatte 2009]
- metabolism (iron and zinc accumulation in winter wheat (Triticum aestivum var. Kenong 9204) are regulated by nicotianamine synthase responded to increasing nitrogen levels); Triticum aestivum [Zhao 2019]
- metabolism (rice synthesizes nicotianamine with OsNAS3 under Fe excess in roots and shoots. Nicotianamine and deoxymugineic acid synthesized by OsNAS3 under excess Fe conditions contribute to Fe detoxification in rice); Oryza sativa [Aung 2019]
- physiological function (Arabidopsis thaliana isozyme nicotianamine synthase 4 is required for proper response to iron deficiency and to cadmium exposure. Role of AtNAS4 in nicotinamine synthesis, iron homeostasis and the plant response to iron deficiency or cadmium supply); Arabidopsis thaliana [Koen 2013]
- physiological function (class I ZmNAS genes may be involved in the Fe uptake in roots and long distance translocation in stems); Zea mays [Nozoye 2014b]
- physiological function (class II ZmNAS genes may contribute to the local transportation of Fe); Zea mays [Nozoye 2014b]
- physiological function (class II ZmNAS genes may contribute to the local transportation of Fe. ZmNAS3, a member of class II ZmNAS genes, may participate in the local transportation and homeostasis of Fe in developing tissues); Zea mays [Nozoye 2014b]
- physiological function (graminaceous plants release mugineic acid family phytosiderophores (MAs) to acquire iron from the soil. Deoxymugineic acid secretion from rice roots fluctuates throughout the day, and vesicles accumulate in roots before mugineic acid family phytosiderophores secretion. These vesicles are involved in nicotinamine and 2'-deoxymugineic acid biosynthesis. A tyrosine motif and a di-leucine motif, which have been reported to be involved in cellular transport, are conserved in NAS proteins in plants. The localization of enzyme NAS to vesicles and the transport of these vesicles are crucial steps in nicotinamine synthesis, leading to deoxymugineic acid synthesis and secretion in rice. The tyrosine motif is involved in vesicle movement, whereas the di-leucine motif appears to be involved in vesicle localization and OsNAS2 activity, which are crucial for the proper function of OsNAS2); Oryza sativa [Nozoye 2014a]
- physiological function (graminaceous plants utilize a chelation strategy to acquire Fe from soil that involves the secretion of mugineic acid family phytosiderophores (MAs), which chelate and solubilize Fe(III) in the rhizosphere from their roots through transporter of mugineic acids 1 (TOM1). The resultant Fe(III)-MAs complexes are absorbed by root cells through a transporter protein YSL. Rice produces and secretes 2'-deoxymugineic acid (DMA). DMA is synthesized from S-adenosylmethionine through a nicotianamine (NA) intermediate8 by 3 enzymes: NA synthase (NAS), NA aminotransferase (NAAT), and DMA synthase. Nicotinamine is a structural analog of mugineic acid, and is responsible for metal homeostasis through metal translocation in plants. Particular vesicles, originating from the rough endoplasmic reticulum, are involved in deoxymugineic acid and nicotianamine biosynthesis and in deoxymugineic acid secretion from Oryza sativa roots. Modeling of the intracellular transport of mugineic acid-vesicles in rice roots); Oryza sativa [Nozoye 2014b]
- physiological function (intercellular transport of iron (Fe) in dicotyledonous plants); Hordeum vulgare, Zea mays, Oryza sativa Indica Group, Lotus japonicus, Arabidopsis thaliana, Solanum lycopersicum, Medicago truncatula [Hakoyama 2009]
- physiological function (nicotianamine is an important divalent metal chelator and the main precursor of phytosiderophores. nicotianamine is synthesized from S-adenosylmethionine in a process catalyzed by nicotianamine synthase, NAS. Expression of ZmNAS genes is tissue-specific and developmentally regulated); Zea mays [Zhou 2013]
- physiological function (overexpression of nicotianamine synthase genes (direct targets of transcription factor OsNAC6) promoted the accumulation of the metal chelator nicotianamine and, consequently, drought tolerance); Oryza sativa [Lee 2017]
- physiological function (the enzyme is involved in nicotinamine biosynthesis. In addition to its role in metal transport in plants, nicotinamine may be involved in the regulation of metal transfer within cells. These results suggest that nicotinamine excess influences the functions of metal-requiring proteins, including some of the transcription factors); Malus baccata [Yang 2015]
- physiological function (the enzyme is required for symbiotic nitrogen fixation in Medicago truncatula nodules. MtNAS2 is not required for plant growth under non-symbiotic conditions); Medicago truncatula [Escudero 2019]

Expression:
- ZmNAS gene expression of maize seedlings is regulated by jasmonic acid, abscisic acid, and salicylic acid; Zea mays [Zhou 2013]
- all ZmNAS genes are responsive to heavy metal ions (Ni, Fe, Cu, Mn, Zn, and Cd). ZmNAS gene expression of maize seedlings is regulated by jasmonic acid, abscisic acid, and salicylic acid; Zea mays [Zhou 2013]
- down-regulated (ZmNAS1 gene is suppressed by heavy metal ions Ni, Fe, Cu, Mn, Zn, and Cd); Zea mays [Zhou 2013]
- down-regulated (ZmNAS10 is downregulated by Ni); Zea mays [Zhou 2013]
- down-regulated (ZmNAS2 gene is suppressed by heavy metal ions Ni, Fe, Cu, Mn, Zn, and Cd); Zea mays [Zhou 2013]
- down-regulated (ZmNAS3 gene is uppressed by heavy metal ions Ni, Fe, Cu, Mn, Zn, and Cd); Zea mays [Zhou 2013]
- down-regulated (ZmNAS5 is downregulated by Cd, Cu, Ni, and Mn); Zea mays [Zhou 2013]
- down-regulated (ZmNAS6 is downregulated by Ni); Zea mays [Zhou 2013]
- down-regulated (ZmNAS7 is downregulated by Cu and Ni); Zea mays [Zhou 2013]
- down-regulated (ZmNAS8 gene is responsive to heavy metal ions Ni, Fe, Cu, Mn, Zn, and Cd); Zea mays [Zhou 2013]
- down-regulated (ZmNAS9 is downregulated by Ni, Mn, Fe, and Zn); Zea mays [Zhou 2013]
- down-regulated (class I ZmNAS genes are induced under Fe deficiency and are suppressed under Fe excessive conditions, while the expression pattern of class II genes are opposite to class I. Expression patterns of ZmNAS genes in response to fluctuating metal status); Zea mays [Nozoye 2014b]
- down-regulated (class I ZmNAS genes are induced under Fe deficiency and are suppressed under Fe excessive conditions, while the expression pattern of class II genes are opposite to class I. Expression patterns of ZmNAS genes in response to fluctuating metal status. Class I genes are suppressed in response to Zn excess and Cu/Mn deficiency); Zea mays [Nozoye 2014b]
- down-regulated (expression level of nicotianamine synthase TmNAS7 shows that a downward trend begins to emerge from day 4 under Fe-sufficient growth conditions); Triticum monococcum subsp. monococcum [Du 2018]
- down-regulated (iron deficiency significantly decreases expression of NAS3 in leaves); Arabidopsis thaliana [Klatte 2009]
- down-regulated (the expression of MxNAS2 is highly affected by Fe stress and indoleacetic acid treatment, whereas, weakly affected by abscisic acid treatment in seedlings); Malus baccata [Yang 2015]
- up-regulated (OsNAS2 is iron deficiency-inducible, while Zn-, Cu-, and Mn-deficiencies have no effect on the gene expression); Oryza sativa [Lee 2012]
- up-regulated (ZmNAS4 gene is induced by heavy metal ions Ni, Fe, Cu, Mn, Zn, and Cd); Zea mays [Zhou 2013]
- up-regulated (ZmNAS7 gene is induced by Fe); Zea mays [Zhou 2013]
- up-regulated (a significant increase of nicotianamine Synthase (NAS3) gene transcription is induced by the 400 mg/kg and 800 mg/kg of nickel nitrate doses compared to water. This upregulation was driven by nitrate rather than nickel. The low level of bioavailable nickel in metal-contaminated soils (less than 150 mg/kg) cannot induce differential transcription of NAS3); Populus tremuloides [Czajka 2018]
- up-regulated (class I ZmNAS genes are induced under Fe deficiency and are suppressed under Fe excessive conditions, while the expression pattern of class II genes are opposite to class I. Expression patterns of ZmNAS genes in response to fluctuating metal status. Class I ZmNAS genes are stimulated under Zn deficiency); Zea mays [Nozoye 2014b]
- up-regulated (class I ZmNAS genes are induced under Fe deficiency and are suppressed under Fe excessive conditions, while the expression pattern of class II genes are opposite to class I. Expression patterns of ZmNAS genes in response to fluctuating metal status. Class II genes are induced under excessive Zn and deficient Cu/Mn conditions); Zea mays [Nozoye 2014b]
- up-regulated (expression level of nicotianamine synthase TmNAS1 shows a downward trend under Fe-sufficient growth conditions); Triticum monococcum subsp. monococcum [Du 2018]
- up-regulated (expression level of nicotianamine synthase TmNAS2 shows a downward trend under Fe-sufficient growth conditions); Triticum monococcum subsp. monococcum [Du 2018]
- up-regulated (expression level of nicotianamine synthase TmNAS3 shows a downward trend under Fe-sufficient growth conditions); Triticum monococcum subsp. monococcum [Du 2018]
- up-regulated (expression level of nicotianamine synthase TmNAS4 shows a downward trend under Fe-sufficient growth conditions); Triticum monococcum subsp. monococcum [Du 2018]
- up-regulated (expression level of nicotianamine synthase TmNAS5 shows a downward trend under Fe-sufficient growth conditions); Triticum monococcum subsp. monococcum [Du 2018]
- up-regulated (expression level of nicotianamine synthase TmNAS6 shows a downward trend under Fe-sufficient growth conditions); Triticum monococcum subsp. monococcum [Du 2018]
- up-regulated (expression level of nicotianamine synthase TmNAS8 shows a downward trend under Fe-sufficient growth conditions); Triticum monococcum subsp. monococcum [Du 2018]
- up-regulated (expression of the clade I TaNAS genes (TaNAS3-A, TaNAS1-A, TaNAS3-B, TaNAS1-B, TaNAS5-B, TaNAS6-A, TaNAS6-B, TaNAS6-D, TaNAS4-A, TaNAS7-A2, TaNAS7-A1, TaNAS2-A, TaNAS7-D, TaNAS2-D1, TaNAS2-D2TaNAS4-D, TaNAS4-U) is significantly up-regulated in root tissues with approximately 15fold higher expression at day 5 and threefold higher expression at day 7 of the treatment relative to control); Triticum aestivum [Bonneau 2016]
- up-regulated (expression of the clade I Triticum aestivum nicotianamine synthase genes (TaNAS3-A, TaNAS1-A, TaNAS3-B, TaNAS1-B, TaNAS5-B, TaNAS6-A, TaNAS6-B, TaNAS6-D, TaNAS4-A, TaNAS7-A2, TaNAS7-A1, TaNAS2-A, TaNAS7-D, TaNAS2-D1, TaNAS2-D2TaNAS4-D, TaNAS4-U) is significantly up-regulated in root tissues with approximately 15fold higher expression at day 5 and threefold higher expression at day 7 of the treatment relative to control); Triticum aestivum [Bonneau 2016]
- up-regulated (expression of the clade I Triticum aestivum nicotianamine synthase genes (TaNAS3-A, TaNAS1-A, TaNAS3-B, TaNAS1-B, TaNAS5-B, TaNAS6-A, TaNAS6-B, TaNAS6-D, TaNAS4-A, TaNAS7-A2, TaNAS7-A1, TaNAS2-A, TaNAS7-D, TaNAS2-D1, TaNAS2-D2TaNAS4-D, TaNAS4-U) is significantly up-regulated in root tissues with approximately 15fold higher expression at day 5 and threefold higher expression at day 7 of the treatment relative to controlsy); Triticum aestivum [Bonneau 2016]
- up-regulated (highly expressed during germination, seedling growth and reproductive development); Triticum aestivum [Bonneau 2016]
- up-regulated (in leaves and roots, NAS4 were up-regulated 2- to 3fold by Ni treatment); Arabidopsis thaliana [Klatte 2009]
- up-regulated (in leaves, NAS3 is up-regulated 3fold by Ni treatment); Arabidopsis thaliana [Klatte 2009]
- up-regulated (in roots, NAS1 is up-regulated twice by Ni treatment); Arabidopsis thaliana [Klatte 2009]
- up-regulated (iron deficiency markedly increases expression of NAS4 in leaves); Arabidopsis thaliana [Klatte 2009]
- up-regulated (iron deficiency slightly increases expression of NAS2 in roots); Arabidopsis thaliana [Klatte 2009]
- up-regulated (strongly induced with excess Fe in most rice tissues, particularly old leaves, suggesting that it may play a vital role under excess Fe conditions); Oryza sativa [Aung 2019]

References:
[Higuchi 1996] Higuchi, K.; Kanazawa, K.; Nishizawa, N.K.; Mori, S. The role of nicotianamine synthase in response to Fe nutrition status in Gramineae (1996), Plant Soil, 178, 171-177.
[Higuchi 1994] Higuchi, K.; Kanazawa, K.; Nishizawa, N.K.; Chino, M.; Mori, S. Purification and characterization of nicotianamine synthase from Fe-deficient barley roots (1994), Plant Soil, 165, 173-179.
[Higuchi 1995] Higuchi, K.; Nishizawa, N.K.; Yamaguchi, H.; Roemheld, V.; Marschner, H.; Mori, S. Response of nicotianamine synthase activity to Fe-deficiency in tobacco plants as compared with barley (1995), J. Exp. Bot., 46, 1061-1063.
[Higuchi 1999] Higuchi, K.; Suzuki, K.; Nakanishi, H.; Yamaguchi, H.; Nishizawa, N.K.; Mori, S. Cloning of nicotianamine synthase genes, novel genes involved in the biosynthesis of phytosiderophores (1999), Plant Physiol., 119, 471-479.
[Higuchi 2001a] Higuchi, K.; Watanabe, S.; Takahashi, M.; Kawasaki, S.; Nakanishi, H.; Nishizawa, N.K.; Mori, S. Nicotianamine synthase gene expression differs in barley and rice under Fe-deficient conditions (2001), Plant J., 25, 159-167.
[Mizuno 2003] Mizuno, D.; Higuchi, K.; Sakamoto, T.; Nakanishi, H.; Mori, S.; Nishizawa, N.K. Three nicotianamine synthase genes isolated from maize are differentially regulated by iron nutritional status (2003), Plant Physiol., 132, 1989-1997.
[Higuchi 2001b] Higuchi, K.; Tani, M.; Nakanishi, H.; Yoshiwara, T.; Goto, F.; Nishizawa, N.K.; Mori, S. The expression of a barley HvNAS1 nicotinamine synthase gene promoter-gus fusion gene in transgenic tobacco is induced by Fe-deficiency in root (2001), Biosci. Biotechnol. Biochem., 65, 1692-1696.
[Suzuki 2001] Suzuki, K.; Nakanishi, H.; Nishizawa, N.K.; Mori, S. Analysis of upstream region of nicotinamine synthase gene from Arabidopsis thaliana: presence of putative ERE-like sequence (2001), Biosci. Biotechnol. Biochem., 65, 2794-2797.
[Schmiedeberg 2003] Schmiedeberg, L.; Krueger, C.; Stephan, U.W.; Baeumlein, H.; Hell, R. Synthesis and proof-of-function of a [14C]-labelled form of the plant iron chelator nicotianamine using recombinant nicotianamine synthase from barley (2003), Physiol. Plant., 118, 430-438.
[Kim 2005] Kim, S.; Takahashi, M.; Higuchi, K.; Tsunoda, K.; Nakanishi, H.; Yoshimura, E.; Mori, S.; Nishizawa, N.K. Increased nicotianamine biosynthesis confers enhanced tolerance of high levels of metals, in particular nickel, to plants (2005), Plant Cell Physiol., 46, 1809-1818.
[Inoue 2003] Inoue, H.; Higuchi, K.; Takahashi, M.; Nakanishi, H.; Mori, S.; Nishizawa, N.K. Three rice nicotianamine synthase genes, OsNAS1, OsNAS2, and OsNAS3 are expressed in cells involved in long-distance transport of iron and differentially regulated by iron (2003), Plant J., 36, 366-381.
[Trampczynska 2006] Trampczynska, A.; Boettcher, C.; Clemens, S. The transition metal chelator nicotianamine is synthesized by filamentous fungi (2006), FEBS Lett., 580, 3173-3178.
[Perovic 2007] Perovic, D.; Tiffin, P.; Douchkov, D.; Baeumlein, H.; Graner, A. An integrated approach for the comparative analysis of a multigene family: the nicotianamine synthase genes of barley (2007), Funct. Integr. Genomics, 7, 169-179.
[Douchkov 2005] Douchkov, D.; Gryczka, C.; Stephan, U.W.; Hell, R.; Baeumlein, H. Ectopic expression of nicotianamine synthase genes results in improved iron accumulation and increased nickel tolerance in transgenic tobacco (2005), Plant Cell Environ., 28, 365-374.
[Dreyfus 2008] Dreyfus, C.; Pignol, D.; Arnoux, P. Expression, purification, crystallization and preliminary X-ray analysis of an archaeal protein homologous to plant nicotianamine synthase (2008), Acta Crystallogr. Sect. F, 64, 933-935.
[Zhang 2008] Zhang, Z.; Zheng, Y. Overexpression of nicotianamine synthase (NAS) gene results in enhanced drought tolerance in perennial ryegrass (2008), Biotechnol. Biotechnol. Equip., 22, 938-941.
[Wirth 2009] Wirth, J.; Poletti, S.; Aeschlimann, B.; Yakandawala, N.; Drosse, B.; Osorio, S.; Tohge, T.; Fernie, A.R.; Guenther, D.; Gruissem, W.; Sautter, C. Rice endosperm iron biofortification by targeted and synergistic action of nicotianamine synthase and ferritin (2009), Plant Biotechnol. J., 7, 631-644.
[Usuda 2009] Usuda, K.; Wada, Y.; Ishimaru, Y.; Kobayashi, T.; Takahashi, M.; Nakanishi, H.; Nagato, Y.; Mori, S.; Nishizawa, N.K. Genetically engineered rice containing larger amounts of nicotianamine to enhance the antihypertensive effect (2009), Plant Biotechnol. J., 7, 87-95.
[Klatte 2009] Klatte, M.; Schuler, M.; Wirtz, M.; Fink-Straube, C.; Hell, R.; Bauer, P. The analysis of Arabidopsis nicotianamine synthase mutants reveals functions for nicotianamine in seed iron loading and iron deficiency responses (2009), Plant Physiol., 150, 257-271.
[Hakoyama 2009] Hakoyama, T.; Watanabe, H.; Tomita, J.; Yamamoto, A.; Sato, S.; Mori, Y.; Kouchi, H.; Suganuma, N. Nicotianamine synthase specifically expressed in root nodules of Lotus japonicus (2009), Planta, 230, 309-317.
[Dreyfus 2009] Dreyfus, C.; Lemaire, D.; Mari, S.; Pignol, D.; Arnoux, P. Crystallographic snapshots of iterative substrate translocations during nicotianamine synthesis in Archaea (2009), Proc. Natl. Acad. Sci. USA, 106, 16180-16184.
[Lee 2009] Lee, S.; Jeon, U.S.; Lee, S.J.; Kim, Y.K.; Persson, D.P.; Husted, S.; Schj?rring, J.K.; Kakei, Y.; Masuda, H.; Nishizawa, N.K.; An, G. Iron fortification of rice seeds through activation of the nicotianamine synthase gene (2009), Proc. Natl. Acad. Sci. USA, 106, 22014-22019.
[Ito 2009] Ito, S.; Inoue, H.; Kobayashi, T.; Yoshiba, M.; Mori, S.; Nishizawa, N.; Higuchi, K. Comparison of the functions of the barley nicotianamine synthase gene HvNAS1 and rice nicotianamine synthase gene OsNAS1 promoters in response to iron deficiency in transgenic tobacco (2009), Soil Sci. Plant Nutr., 55, 277-282.
[Dreyfus 2011] Dreyfus, C.; Larrouy, M.; Cavelier, F.; Martinez, J.; Pignol, D.; Arnoux, P. The crystallographic structure of thermoNicotianamine synthase with a synthetic reaction intermediate highlights the sequential processing mechanism (2011), Chem. Commun. (Camb. ), 47, 5825-5827.
[Lee 2012] Lee, S.; Kim, Y.S.; Jeon, U.S.; Kim, Y.K.; Schjoerring, J.K.; An, G. Activation of Rice nicotianamine synthase 2 (OsNAS2) enhances iron availability for biofortification (2012), Mol. Cells, 33, 269-275.
[Lee 2011] Lee, S.; Persson, D.P.; Hansen, T.H.; Husted, S.; Schjoerring, J.K.; Kim, Y.S.; Jeon, U.S.; Kim, Y.K.; Kakei, Y.; Masuda, H.; Nishizawa, N.K.; An, G. Bio-available zinc in rice seeds is increased by activation tagging of nicotianamine synthase (2011), Plant Biotechnol. J., 9, 865-873.
[Zhou 2013] Zhou, M.L.; Qi, L.P.; Pang, J.F.; Zhang, Q.; Lei, Z.; Tang, Y.X.; Zhu, X.M.; Shao, J.R.; Wu, Y.M. Nicotianamine synthase gene family as central components in heavy metal and phytohormone response in maize (2013), Funct. Integr. Genomics, 13, 229-239.
[Nozoye 2014a] Nozoye, T.; Nagasaka, S.; Bashir, K.; Takahashi, M.; Kobayashi, T.; Nakanishi, H.; Nishizawa, N.K. Nicotianamine synthase 2 localizes to the vesicles of iron-deficient rice roots, and its mutation in the YXXphi or LL motif causes the disruption of vesicle formation or movement in rice (2014), Plant J., 77, 246-260.
[Koen 2013] Koen, E.; Besson-Bard, A.; Duc, C.; Astier, J.; Gravot, A.; Richaud, P.; Lamotte, O.; Boucherez, J.; Gaymard, F.; Wendehenne, D. Arabidopsis thaliana nicotianamine synthase 4 is required for proper response to iron deficiency and to cadmium exposure (2013), Plant Sci., 209, 1-11.
[Nozoye 2014b] Nozoye, T.; Tsunoda, K.; Nagasaka, S.; Bashir, K.; Takahashi, M.; Kobayashi, T.; Nakanishi, H.; Nishizawa, N.K. Rice nicotianamine synthase localizes to particular vesicles for proper function (2014), Plant Signal. Behav., 9, e28660.
[Yang 2015] Yang, G.; Li, J.; Liu, W.; Yu, Z.; Shi, Y.; Lv, B.; Wang, B.; Han, D. Molecular cloning and characterization of MxNAS2, a gene encoding nicotianamine synthase in Malus xiaojinensis, with functions in tolerance to iron stress and misshapen flower in transgenic tobacco (2015), Sci. Hortic., 183, 77-86.
[Czajka 2018] Czajka, K.; Nkongolo, K. High level of nicotianamine synthase (NAS3) and natural resistance associated macrophage protein (NRAMP4) gene transcription induced by potassium nitrate in trembling aspen (Populus tremuloides) (2018), Am. J. Biochem. Biotechnol., 14, 183-190 .
[Escudero 2019] Escudero, V.; Abreu, I.; Del Sastre, E.; Tejada-Jimenez, M.; Larue, C.; Novoa-Aponte, L.; Castillo-Gonzalez, J.; Wen, J.; Mysore, K.S.; Abadia, J.; Argueello, J.M.; Castillo-Michel, H.; Alvarez-Fernandez, A.; Imperial, J.; Gonzalez-Guerrero, M. Nicotianamine synthase 2 is required for symbiotic nitrogen fixation in Medicago truncatula nodules (2019), Front. Plant Sci., 10, 1780 .
[Aung 2019] Aung, M.S.; Masuda, H.; Nozoye, T.; Kobayashi, T.; Jeon, J.S.; An, G.; Nishizawa, N.K. Nicotianamine synthesis by OsNAS3 is important for mitigating iron excess stress in rice (2019), Front. Plant Sci., 10, 660 .
[Du 2018] Du, X.; Wang, H.; He, J.; Zhu, B.; Guo, J.; Hou, W.; Weng, Q.; Zhang, X. Identification of nicotianamine synthase genes in Triticum monococcum and their expression under different Fe and Zn oncentrations (2018), Gene, 672, 1-7 .
[Zhao 2019] Zhao, R.; Qu, B.; Tong, Y.; Zou, C. Iron and zinc accumulation in winter wheat regulated by nicotinamine synthase responded to increasing nitrogen levels (2019), J. Plant Nutr., 42, 1624-1636 .
[Bonneau 2016] Bonneau, J.; Baumann, U.; Beasley, J.; Li, Y.; Johnson, A.A. Identification and molecular characterization of the nicotianamine synthase gene family in bread wheat (2016), Plant Biotechnol. J., 14, 2228-2239 .
[Lee 2017] Lee, D.K.; Chung, P.J.; Jeong, J.S.; Jang, G.; Bang, S.W.; Jung, H.; Kim, Y.S.; Ha, S.H.; Choi, Y.D.; Kim, J.K. The rice OsNAC6 transcription factor orchestrates multiple molecular mechanisms involving root structural adaptions and nicotianamine biosynthesis for drought tolerance (2017), Plant Biotechnol. J., 15, 754-764 .
[Nozoye 2017] Nozoye, T.; Otani, M.; Senoura, T.; Nakanishi, H.; Nishizawa, N. Overexpression of barley nicotianamine synthase 1 confers tolerance in the sweet potato to iron deficiency in calcareous soil (2017), Plant Soil, 418, 75-88 .
[Singh 2017] Singh, S.P.; Keller, B.; Gruissem, W.; Bhullar, N.K. Rice nicotinamine synthase 2 expression improves dietary iron and zinc levels in wheat (2017), Theor. Appl. Genet., 130, 283-292 .